L-tryptophan degradation IV (via indole-3-lactate)

Organisms with evidence: Arabidopsis thaliana, Saccharomyces cerevisiae, Clostridium sporogenes
Source: MetaCyc

Identifier: TRPKYNCAT-PWY
Synonyms: tryptophan kynurenine degradation
Pathway class: L-tryptophan Degradation
Part of: L-tryptophan degradation XIII (reductive Stickland reaction)
Expected taxonomic range: Bacillota

Reactions in order:
1. L-tryptophan + 2-oxoglutarate <=> (indol-3-yl)pyruvate + L-glutamate (EC 2.6.1.1, 2.6.1.27; TRYPTOPHAN-AMINOTRANSFERASE-RXN)
   enzyme: L-tryptophan transaminase, gene not recorded (protein L-aromatic amino acid transaminase); cofactors: pyridoxal 5'-phosphate
   enzyme: L-tryptophan aminotransferase, gene not recorded; cofactors: pyridoxal 5'-phosphate
   enzyme: L-tryptophan aminotransferase, gene not recorded (protein aromatic amino acid aminotransferase subunit); inhibited by (indol-3-yl)pyruvate (competitive)
   enzyme: L-tryptophan:2-oxoglutarate aminotransferase [Arabidopsis thaliana], encoded by TAA1 (At1g70560); cofactors: pyridoxal 5'-phosphate; located in cytoplasm
   enzyme: L-tryptophan transaminase, gene not recorded
   enzyme: L-tryptophan:2-oxoglutarate aminotransferase [Saccharomyces cerevisiae], encoded by ARO8 (YGL202W); cofactors: pyridoxal 5'-phosphate
2. (indol-3-yl)pyruvate + NADH + H+ => (R)-3-(indol-3-yl)lactate + NAD+ (EC 1.1.1.110; INDOLELACTATE-DEHYDROGENASE-RXN)
   enzyme: indole-3-lactate dehydrogenase, gene not recorded
   enzyme: indole-3-pyruvate reductase [Clostridium sporogenes], encoded by fldH (IYC_08803)

Genes (3): TAA1, ARO8, fldH
